MNXR151459: R03966

Reaction: (2E,4Z)-2-hydroxyhexa-2,4-dienedioate (MNXM730246) = 4-oxalocrotonate (MNXM738769)
Mass and charge balanced.
Compounds:
- (2E,4Z)-2-hydroxyhexa-2,4-dienedioate (MNXM730246; chebi:64016), C6H4O5, charge -2, SMILES O=C([O-])/C=C\C=C(\O)C(=O)[O-]
- 4-oxalocrotonate (MNXM738769; metacycM:CPD-13337), C6H4O5, charge -2, SMILES O=C([O-])/C=C/CC(=O)C(=O)[O-]
EC numbers: 5.3.2.-; 5.3.2.6 (2-hydroxymuconate tautomerase)

The same reaction in each source database:
- ModelSEED rxn02788 (R03966): 2-Hydroxymuconate = 4-Oxalocrotonate
